Organism: Bacillus subtilis subsp. subtilis str. 168
Source: RegPrecise 3
Regulator type: Transcription factor
Regulation mode: activator
Size: 1 genes in 1 operons
Method: comparative genomics reconstruction; positions are relative to the first gene's start codon

Regulated operons:
Operon ydfJ
  Site: GCCCAAACGTAC-(2)-GCCCGAATGTAC at -97 (score 11.1)
  ydfJ (BSU05430): RND superfamily transporter

Regulon: YdfI regulon
Biological process: Metabolite transport
Regulator family: LuxR
Regulator locus tag: BSU05420
Regulog: YdfI - Bacillales
